EC 1.8.5.4: sulfide:quinone reductase (BRENDA) (part 3 of 4)
Reaction: n HS- + n quinone

Expression:
- up-regulated (SQR activity is induced for 2 h in the presence of 1.25 mM sulfide and light); Aphanothece halophytica, Pseudanabaena limnetica [Bronstein 2000]
- up-regulated (enzyme mRNA expression during sulfide exposure in the body wall and hindgut increases in a time- and concentration-dependent manner that increases significantly at 12 h and continuously increases with time); Urechis unicinctus [Ma 2012]
- up-regulated (the number of Sqrdl transcripts in the brain increases with increasing age); Rattus norvegicus [Ackermann 2011]

Localisation:
- localization of SQR and PDO inside the cytoplasm in the vicinity of the membrane; Cupriavidus pinatubonensis [Gao 2017]
- cell membrane (CpSQR is located on the cytoplasmic side of the membrane); Cupriavidus pinatubonensis [Gao 2017]
- cytoplasmic membrane (periplasmic surface of the cytoplasmic membrane); Rhodobacter capsulatus [Schuetz 1999]
- membrane; Aquifex aeolicus, Rhodobacter capsulatus, Acidianus ambivalens, Acidithiobacillus ferrooxidans, Aphanothece halophytica, Pseudanabaena limnetica, Thiocapsa roseopersicina [Nuebel 2000, Griesbeck 2002, Brito 2009, Wakai 2007, Bronstein 2000, Schuetz 1997, Cherney 2010, Marcia 2009, Marcia 2010b, Duzs 2021]
- membrane (CmSQR oligomerization is necessary for membrane binding, analysis of the binding of recombiant hetero-oligomers of differentially tagged CmSQR mutant variants); Caldivirga maquilingensis [Lencina 2020]
- membrane (monotopic membrane enzyme); Aquifex aeolicus [Marcia 2010a]
- membrane (the C-terminal amphiphilic helix is important for membrane binding); Caldivirga maquilingensis [Lencina 2013]
- membrane (the enzyme is strictly membrane-bound); Allochromatium vinosum [Reinartz 1998]
- mitochondrial membrane; Arenicola marina, Homo sapiens [Theissen 2008, Jackson 2015]
- mitochondrion; Arenicola marina, Geukensia demissa, Schizosaccharomyces pombe, Heteromastus filiformis, Solemya reidi, Rattus norvegicus, Mus musculus [Theissen 2003, Ackermann 2011, Ackermann 2014, Zhang 2021]
- periplasm; Aquifex aeolicus [Harb 2015]
- thylakoid membrane; Chlorobaculum thiosulfatiphilum, Pseudanabaena limnetica [Shahak 1992, Arieli 1994]

Source tissue:
- body wall (enzyme mRNA expression during sulfide exposure in the body wall and hindgut increases in a time- and concentration-dependent manner that increases significantly at 12 h and continuously increases with time. At the protein level, enzyme expression in the two tissues increases significantly at 12 h after application of 50 microM sulfide and 6 h after 150 microM, and then continues to increase); Urechis unicinctus [Ma 2012]
- brain (in the brain, H2S signal termination occurs partially through protein sequestration and partially through catabolism not involving sulfide:quinone reductase); Mus musculus [Linden 2012]
- brain (the number of Sqrdl transcripts in the brain increases with increasing age); Rattus norvegicus [Ackermann 2011]
- colon; Mus musculus, Rattus norvegicus [Ackermann 2014]
- colon (termination of endogenous H2S signalling in the colonic muscularis externa occurs via catabolism to thiosulfate and sulfate partially via a mechanism involving sulfide:quinone reductase); Mus musculus [Linden 2012]
- culture condition:sulfur-grown cell; Acidithiobacillus ferrooxidans [Wakai 2007]
- endothelial cell (of brain); Rattus norvegicus [Ackermann 2011]
- heart; Mus musculus, Rattus norvegicus [Ackermann 2014]
- hindgut (enzyme mRNA expression during sulfide exposure in the body wall and hindgut increases in a time- and concentration-dependent manner that increases significantly at 12 h and continuously increases with time. At the protein level, enzyme expression in the two tissues increases significantly at 12 h after application of 50 microM sulfide and 6 h after 150 microM, and then continues to increase); Urechis unicinctus [Ma 2012]
- kidney; Mus musculus, Rattus norvegicus [Ackermann 2014]
- leukocyte; Mus musculus, Rattus norvegicus [Ackermann 2014]
- lung; Mus musculus, Rattus norvegicus [Ackermann 2014]
- neuron; Rattus norvegicus [Ackermann 2011]
- oligodendrocyte; Rattus norvegicus [Ackermann 2011]
- penis; Mus musculus, Rattus norvegicus [Ackermann 2014]
- renal glomerular podocyte; Mus musculus, Rattus norvegicus [Ackermann 2014]
- renal medulla; Mus musculus, Rattus norvegicus [Ackermann 2014]
- seminiferous tubule; Mus musculus, Rattus norvegicus [Ackermann 2014]
- sperm; Mus musculus, Rattus norvegicus [Ackermann 2014]
- T-cell; Mus musculus, Rattus norvegicus [Ackermann 2014]
- testicle; Mus musculus, Rattus norvegicus [Ackermann 2014]

Variants:
- construction and analysis of an enzyme knockout strain DELTAsqr, phenotypes, overview; Schizosaccharomyces pombe [Zhang 2021]
- construction of a Thiocapsa roseopersicina fcc, sqrD, and sqrF deletion mutant strain FOQRON from wild-type strain FOQR. Results with the C332A mutant TrSqrF variant are immediately more evident than the C49 and C272 mutations; Thiocapsa roseopersicina [Duzs 2021]
- construction of soluble mutant variants, unable to bind to the membrane, lacking either four hydrophobic residues from the last C-terminal helix (quadruple-mutant or YL), the complete last C-terminal helix (truncated 1 or T1) or the last two C-terminal helices (truncated 2 or T2). Localization study of tagged wild-type and mutant enzymes and enzyme fragments in Escherichia coli cells, overview; Caldivirga maquilingensis [Lencina 2020]
- for analysis of the membrane association of CpSQR: construction of C-terminally truncated CpSQR mutants containing the N-terminal fragment sx, where x stands for the number of amino acid residues from the N terminus (x = 26, 49, 71, 83, 107, 115, 128, 157, 176, 230, 359, or 450). Generation of a CpSQR-PhoA fusion protein and comparison with the TolB-PhoA fusion protein. Cells with the fusion of CpSQR and PhoA show SQR activity, while other fusions with SQR fragments have no SQR activity, full-length PhoA and TolB-PhoA are used as the positive controls; Cupriavidus pinatubonensis [Gao 2017]
- in the truncation mutant SQRT1 a stop codon is introduced to eliminate the last 21 amino acids from the C-terminus, removing one putative amphiphilic helix. In construct SQRT2, the last 45 amino acids are removed, thus eliminating both of the amphiphilic helices. Both SQRT1 and SQRT2 when expressed in Escherichia coli result in water-soluble proteins. In each case the yield of protein is nearly 5-fold higher than the wild type construct, in which the recombinant protein is bound to the membrane. The FAD content of each of the truncated proteins, as well as the characteristics of the absorption spectra, is identical to those of the detergent-solubilized, wild type enzyme. No sulfide:decylubiquinone oxidoreductase activity is observed in either case; Caldivirga maquilingensis [Lencina 2013]
- no SQR activity is found in membranes from mutants F14 and 22/11. Membranes of strain F14sn show 6-7times the activity of the membranes from the wild type strain; Rhodobacter capsulatus [Schuetz 1999]
- preparation and analysis of sulfide:quinone oxidoreductase immobilized carbon matrix for the treatment of sulfide rich post-tanning wastewater. Enzyme production is optimized using respone surface methodology. Optimized conditions for enzyme immobilization from cell-free enzyme exract on carbon silica matrix (CSM) are pH 7.0, 40°C, and enzyme protein concentration of 7 mg/g over 300 min, while on functionalized carbon silica matrix (FCSM) they are pH 7.0, 40°C, and enzyme protein concentration of 10 mg/g over 240 min. The CSM-SQR packed bed reactors remove 99% with residual 3 mg/l sulfide at optimum hydraulic retention time (HRT) of 15 h, the FCSM-SQR packed bed reactors remove 99% with residual 2.5 mg/l sulfide at optimum hydraulic retention time (HRT) of 9 h. Method development and evaluation, overview; Exiguobacterium aurantiacum [Mahesh 2020]
- recombinant Escherichia coli expressing SQR and PDO from strain PCC7002 oxidizes sulfide to sulfite and thiosulfate; Synechococcus sp. PCC 7002 [Liu 2020]
- sulfide present in the up-flow anaerobic sludge blanket (UASB)-treated post tanning wastewater is oxidized into elemental sulfur using sulfide:quinone oxidoreductase (SQR) immobilized on functionalized carbon-silica matrix (FCSM) in a packed bed reactor. Optimum conditions for immobilization of SQR onto FCSM are pH, 7.0, 40°C, and 10mg/g SQR during 240 min. The immobilization of SQR onto FCSM obeys the Langmuir isotherm model. The maximum sulfide oxidation is 99% at HRT of 15 h with residual sulfide of 2.4 mg/l. The formation of elemental Sulphur is confirmed by XRD studies. Enzyme immobilization method evaluation and optimization, adsorption kinetics and thermodynamics, detailed overview; Alkalihalobacillus clausii [Mannacharaju 2020]
- C121A (site-directed mutagenesis of gene sqrF, inactive mutant); Thiocapsa roseopersicina [Duzs 2021]
- C127S (1.3% activity compared to the wild type enzyme); Rhodobacter capsulatus [Griesbeck 2002]
- C128A (about 35% of wild-type activity in assay with decylubiquinone); Acidithiobacillus ferrooxidans [Cherney 2012]
- C128A (in the decylubiquinone assay, the mutant shows 30-35% activity compared to the wild type enzyme. However, in the FAD reduction assay, both the wild type and the Cys128Ala variant are fully active (100%)); Acidithiobacillus ferrooxidans [Cherney 2010]
- C128A (the mutant shows strongly reduced activity compared to the wild type enzyme); Acidithiobacillus ferrooxidans [Zhang 2014]
- C128S (loss of activity in assay with decylubiquinone); Acidithiobacillus ferrooxidans [Cherney 2012]
- C128S (the mutant shows strongly reduced activity compared to the wild type enzyme); Acidithiobacillus ferrooxidans [Zhang 2014]
- C159S (0.5% activity compared to the wild type enzyme); Rhodobacter capsulatus [Griesbeck 2002]
- C160A (inactive); Acidithiobacillus ferrooxidans [Cherney 2010]
- C160A (loss of activity in assay with decylubiquinone, about 35% of wild-type activity for reduction of FAD fluorescence by Na2S); Acidithiobacillus ferrooxidans [Cherney 2012]
- C160A (the mutant shows severely reduced activity compared to the wild type enzyme); Acidithiobacillus ferrooxidans [Zhang 2014]
- C160S (the mutant shows strongly reduced activity compared to the wild type enzyme); Acidithiobacillus ferrooxidans [Zhang 2014]
- C272A (site-directed mutagenesis of gene sqrF, the mutant is more sensitive to iodoacetamide inhibition compared to wild-type. The kcat of the C272A variant slightly decreases, and the affinity of the C272A mutant for duroquinone is lower (increased Km) than those of the wild-type TrSqrF enzyme, but the mutated enzyme has a similar affinity for the sulfide substrate); Thiocapsa roseopersicina [Duzs 2021]
- C332A (site-directed mutagenesis of gene sqrF, the mutant is much more sensitive to iodoacetamide inhibition compared to wild-type. The kcat and the Vmax values for the C332A variant catalyzed reaction are each one order of magnitude smaller than those data obtained with the wild-type enzyme which coincides with the significantly diminished specific activity measured for this mutant enzyme); Thiocapsa roseopersicina [Duzs 2021]
- C353S (0.4% activity compared to the wild type enzyme); Rhodobacter capsulatus [Griesbeck 2002]
- C356A (inactive); Acidithiobacillus ferrooxidans [Cherney 2010, Zhang 2014]
- C356S (loss of activity in assay with decylubiquinone, loss of activity for reduction of FAD fluorescence by Na2S); Acidithiobacillus ferrooxidans [Cherney 2012]
- C356S (the mutant shows severely reduced activity compared to the wild type enzyme); Acidithiobacillus ferrooxidans [Zhang 2014]
- C49A (site-directed mutagenesis of gene sqrF, the C49A enzyme has slightly increased Vmax and kcat values as compared to those of wild-type TrSqrF, but decreased affinity for the sulfide substrate); Thiocapsa roseopersicina [Duzs 2021]
- C94S (active site mutant of the rhodanese domain); Cupriavidus pinatubonensis [Xin 2016]
- construction of enzyme mutants with reduced activity compared to wild-type; Thiobacillus denitrificans [Chen 2017]
- H131A (20% activity at pH 6.5 and 27% activity at (optimum) pH 4.5 compared to the wild type enzyme); Rhodobacter capsulatus [Griesbeck 2002]
- H132A (about 40% of wild-type activity in assay with decylubiquinone); Acidithiobacillus ferrooxidans [Cherney 2012]
- H132A (the mutant shows strongly reduced activity compared to the wild type enzyme); Acidithiobacillus ferrooxidans [Zhang 2014]
- H196A (38% activity at pH 6.5 and 40% activity at (optimum) pH 6.2 compared to the wild type enzyme); Rhodobacter capsulatus [Griesbeck 2002]
- H198A (about 60% of wild-type activity in assay with decylubiquinone); Acidithiobacillus ferrooxidans [Cherney 2012]
- H198A (the mutant shows severely reduced activity compared to the wild type enzyme); Acidithiobacillus ferrooxidans [Zhang 2014]
- L379D (all of the expressed protein is membrane-bound, the mutant enzyme is inactive); Caldivirga maquilingensis [Lencina 2013]
- L379D (inactive mutant enzyme, all of the expressed protein is membrane-bound); Caldivirga maquilingensis [Lencina 2013]
- L379D/M380N (both the membrane-bound and soluble forms of this protein are inactive); Caldivirga maquilingensis [Lencina 2013]
- L379D/M380N (the mutant protein is found in both the cytoplasmic and membrane fractions in equal proportions after disruption of the Escherichia coli cells, and each fraction has the same FAD content as the membrane bound wild type enzyme (about 50%)); Caldivirga maquilingensis [Lencina 2013]
- L379N (all of the expressed protein is membrane-bound, the mutant enzyme is inactive); Caldivirga maquilingensis [Lencina 2013]
- L379N (the mutant enzyme is inactive due to a perturbation of the decylubiquinone binding site); Caldivirga maquilingensis [Lencina 2013]
- M380N (mutation results in protein that is entirely membrane-bound, but which has the same activity as wild type enzyme); Caldivirga maquilingensis [Lencina 2013]
- M380N (this is one of the two mutations in the L379D/M380N double mutant. The M380N mutation by itself results in protein that is entirely membrane-bound, but which has the same activity as wild type enzyme); Caldivirga maquilingensis [Lencina 2013]
- S126A (about 35% of wild-type activity in assay with decylubiquinone); Acidithiobacillus ferrooxidans [Cherney 2012]
- V300D (11% activity compared to the wild type enzyme); Rhodobacter capsulatus [Griesbeck 2002]
- Y383Q/F384K (both the soluble and membrane-bound versions of this double-mutant are catalytically active. The membrane-bound mutant enzyme has a specific activity about 30% higher than the wild type enzyme and the Km for sulfide is about half of the value found for the wild type enzyme. The water-soluble version of this mutant enzyme is twice as active as the wild type enzyme and the Km values for both sulfide and decylubiquinone are about the same as the wild type, membrane-bound form); Caldivirga maquilingensis [Lencina 2013]
- Y383Q/F384K (this mutant protein is expressed in a yield similar to the wild type enzyme and is found equally in the cytoplasmic and membrane fractions after cell disruption. The isolated proteins from each fraction contain FAD to the same extent as the wild type enzyme. Both the soluble and membrane bound versions of this double-mutant are catalytically active. The membrane-bound mutant enzyme has a specific activity about 30% higher than the wild type enzyme and the Km for sulfide is about half of the value found for the wild type (0.046 mM vs.0.077 mM). The water-soluble version of this mutant enzyme is twice as active as the wild type SQR (1.20 vs. 0.60 nmol quinone reduced/s* nM FAD) and the Km values for both sulfide and decylubiquinone are about the same as the wild type, membrane-bound form); Caldivirga maquilingensis [Lencina 2013]
- Y383Q/F384K/L379D/M380N (the mutant protein is found entirely in the cytoplasmic fraction but there is no catalytic activity); Caldivirga maquilingensis [Lencina 2013]

Subunits:
- x * 44000, recombinant enzyme mutants, SDS-PAGE; Thiocapsa roseopersicina [Duzs 2021]
- x * 45000, SDS-PAGE; Caldivirga maquilingensis [Lencina 2013]
- x * 46000, SDS-PAGE; Mus musculus, Rattus norvegicus [Ackermann 2014]
- x * 47000, SDS-PAGE; Acidithiobacillus ferrooxidans [Wakai 2007]
- x * 47290, deduced from amino acid sequence; Acidithiobacillus ferrooxidans [Wakai 2007]
- x * 49000, SDS-PAGE; Acidithiobacillus ferrooxidans [Zhang 2014]
- x * 50000, SDS-PAGE; Homo sapiens [Landry 2017]
- dimer (x-ray crystallography); Acidianus ambivalens, Acidithiobacillus ferrooxidans [Brito 2009, Cherney 2010]
- homodimer; Rhodobacter capsulatus [Griesbeck 2002]
- homodimer (2 * 47000, SDS-PAGE); Homo sapiens [Jackson 2015]
- homotrimer; Aquifex aeolicus [Harb 2015]
- homotrimer (3 * 47000, SDS-PAGE); Aquifex aeolicus [Marcia 2010a]
- homotrimer (x-ray crystallography); Aquifex aeolicus [Marcia 2009]
- monomer (1 * 45800, calculated from amino acid sequence); Chlorobaculum tepidum [Shuman 2016]
- monomer (1 * 57000, SDS-PAGE); Pseudanabaena limnetica [Arieli 1994]
- multimer (x * 47000, SDS-PAGE); Aquifex aeolicus [Marcia 2010a]
- oligomer (oligomerization of CmSQR does not involve the membrane binding domain, importance of the C-terminal region for oligomerization. CmSQR oligomerization is necessary for membrane binding); Caldivirga maquilingensis [Lencina 2020]

Molecular weight:
- 120000 Da (gel filtration); Aquifex aeolicus [Marcia 2010a]
- 16000 Da (sedimentation equilibrium centrifugation); Aquifex aeolicus [Marcia 2010a]
- 160000 Da (analytical ultracentrifugation); Aquifex aeolicus [Marcia 2010a]
- 43500 Da (gel filtration); Chlorobaculum tepidum [Shuman 2016]
- 45000 Da (x * 45000, SDS-PAGE); Caldivirga maquilingensis [Lencina 2013]
- 46930 Da (deduced from amino acid sequence); Rhodobacter capsulatus [Schuetz 1999]
- 47000 Da (3 * 47000, SDS-PAGE); Aquifex aeolicus [Marcia 2010a]
- 47000 Da (calculated from amino acid sequence); Rhodobacter capsulatus [Schuetz 1997]
- 47000 Da (x * 47000, SDS-PAGE); Aquifex aeolicus, Acidithiobacillus ferrooxidans [Marcia 2010a, Wakai 2007]
- 47290 Da (x * 47290, deduced from amino acid sequence); Acidithiobacillus ferrooxidans [Wakai 2007]
- 48000 Da; Rhodobacter capsulatus [Griesbeck 2002]
- 48000 Da (about 48000 Da, SDS-PAGE); Acidianus ambivalens [Brito 2009]
- 48000 Da (estimated from amino acid sequence); Aphanothece halophytica, Pseudanabaena limnetica [Bronstein 2000]
- 52000 Da (SDS-PAGE); Pseudanabaena limnetica [Bronstein 2000]
- 55000 Da (SDS-PAGE); Rhodobacter capsulatus [Schuetz 1997]
- 57000 Da (SDS-PAGE); Aphanothece halophytica [Bronstein 2000]
- 57000 Da (gel filtration); Pseudanabaena limnetica [Arieli 1994]
- 60000-65000 Da (native enzyme, gel filtration); Acidithiobacillus ferrooxidans [Wakai 2007]
- 83000-89000 Da (recombinant dimeric enzyme, native PAGE); Caldivirga maquilingensis [Lencina 2020]

pH optimum:
- 6-8; Alkalihalobacillus clausii [Mannacharaju 2020]
- 6.3; Rhodobacter capsulatus [Schuetz 1997]
- 6.5; Aquifex aeolicus [Marcia 2010a]
- 6.5-7; Acidithiobacillus ferrooxidans [Zhang 2014]
- 6.7; Rhodobacter capsulatus [Griesbeck 2002]
- 7; Acidithiobacillus ferrooxidans, Exiguobacterium aurantiacum [Wakai 2007, Mahesh 2020]
- 7.3; Paracoccus denitrificans [Schuetz 1998]
- 7.4 (assay at); Schizosaccharomyces pombe [Zhang 2021]
- 7.5; Allochromatium vinosum [Reinartz 1998]
- 7.5 (assay at); Caldivirga maquilingensis [Lencina 2013, Lencina 2020]
- 8 (assay at); Cupriavidus pinatubonensis, Thiocapsa roseopersicina, Synechococcus sp. PCC 7002 [Gao 2017, Duzs 2021, Liu 2020]
- 9; Arenicola marina [Theissen 2008]

pH range:
- 2-10 (activity range, SQR activity decreases rapidly at the pH above 8.0 and also below pH 5.0. There is no SQR activity found at pH above 10.0 and at pH below 2.0); Alkalihalobacillus clausii [Mannacharaju 2020]
- 6-9.5; Paracoccus denitrificans [Schuetz 1998]
- 6.5-8.5; Allochromatium vinosum [Reinartz 1998]

Temperature optimum:
- 25 °C (assay at); Thiocapsa roseopersicina [Duzs 2021]
- 30 °C (assay at); Cupriavidus pinatubonensis, Synechococcus sp. PCC 7002, Schizosaccharomyces pombe [Gao 2017, Liu 2020, Zhang 2021]
- 40 °C; Exiguobacterium aurantiacum, Alkalihalobacillus clausii [Mahesh 2020, Mannacharaju 2020]
- 60 °C (assay at); Caldivirga maquilingensis [Lencina 2013, Lencina 2020]
- 70 °C; Acidithiobacillus ferrooxidans [Zhang 2014]
- 80 °C; Aquifex aeolicus [Marcia 2010a]
- 80 °C (the activity is highest at 80°C (the highest temperature tested)); Aquifex aeolicus [Marcia 2010a]

Temperature range:
- 20-60 °C (SQR activity is gradually decreased at temperature below 30°C and above 40°C); Alkalihalobacillus clausii [Mannacharaju 2020]
- 20-70 °C (with 0.015 mM decylubqiuinone reduced/mg protein/min, the activity at 70°C is 5fold higher than the activity at 20°C); Aquifex aeolicus [Nuebel 2000]

pI:
- 5.6 (estimated from amino acid sequence); Aphanothece halophytica [Bronstein 2000]
- 6.5 (deduced from amino acid sequence); Acidithiobacillus ferrooxidans [Wakai 2007]
- 7.7 (estimated from amino acid sequence); Pseudanabaena limnetica [Bronstein 2000]
- 9.7 (calculated from amino acid sequence); Rhodobacter capsulatus [Schuetz 1997]

Thermal stability:
- 40 °C (stable at); Alkalihalobacillus clausii [Mannacharaju 2020]
- 45 °C (the recombinant enzyme is highly stable when incubated at 0°C, 4°C, 23°C or 30°C with more than 90% of the activity remaining after 7 h. It is less stable at 37°C and loses about 40% of the activity in the first 7.5 h. The activity of the enzyme decreases more rapidly at 45°C with a half-life of approximately 5 h); Acidithiobacillus ferrooxidans [Zhang 2014]
- 80 °C (50% loss of activity after one day); Aquifex aeolicus [Marcia 2010a]
- 80 °C (the half-life at 80°C is 32 h); Aquifex aeolicus [Marcia 2010a]
- 95 °C (the reaction with membranes that have been heated for more than 2 h at 95°C is negligible); Aquifex aeolicus [Nuebel 2000]

Storage:
- 4C, protein is stable and monodisperse in 50 mM dodecyl-D-maltoside for weeks, either in the absence of salt or in the presence of N 1 M NaCl; Aquifex aeolicus [Marcia 2010a]
- 4°C, purified protein in 3% (w/v) dodecyl-beta-D-maltoside either in the absence of salt or in the presence of N 1 M NaCl, six weeks, no loss of activity; Aquifex aeolicus [Marcia 2010a]
- 80°C, purified protein in 3% (w/v) dodecyl-beta-D-maltoside either in the absence of salt or in the presence of N 1 M NaCl, one day, 50% loss of activity; Aquifex aeolicus [Marcia 2010a]

Crystal structure:
- crystal structures of the wild-type enzyme in complex with sodium selenide and gold(I) cyanide. Mechanism for the reduction of sulfides to elemental sulfur may involve nucleophilic attack of Cys356 on C4A atom of FAD or alternatively, an alternative anionic radical mechanism by direct electron transfer from Cys356 to the isoalloxazine ring of FAD; Acidithiobacillus ferrooxidans [Cherney 2012]
- crystallization in two crystal forms of hexagonal, prism shape and thin, elongated shape; Aquifex aeolicus [Marcia 2010a]
- hanging drop vapor diffusion method, using 2.0 M ammonium sulfate and 4% (v/v) PEG 400; Aquifex aeolicus [Marcia 2009]
- hanging drop vapor diffusion method, using 2.2 M NH4H2PO4 and 100 mM Tris-HCl, pH 8.5 (final pH of the solution is 4.5), or 2.2 M NH4H2PO4/K2HPO4 at pH 4.5; Acidianus ambivalens [Brito 2009]
- hanging drop vapor diffusion method, using 30% (w/v) PEG 600, 0.1 M bis-Tris pH 5.5, 0.1 M ammonium sulfate; Acidithiobacillus ferrooxidans [Zhang 2009]
- native or in complex with decylubiquinone, hanging drop vapor diffusion method, using 30% (w/v) polyethylene glycol 600, 0.1 M 2-[bis(2-hydroxyethyl)amino]-2-(hydroxymethyl)propane-1,3-diol (pH 5.5 or pH 6.5), 0.1 M magnesium sulfate, and 0.05% (w/v) n-dodecyl beta-D-maltoside; Acidithiobacillus ferrooxidans [Cherney 2010]

References:
[Zhang 2009] Zhang, Y.; Cherney, M.M.; Solomonson, M.; Liu, J.; James, M.N.; Weiner, J.H. Preliminary X-ray crystallographic analysis of sulfide:quinone oxidoreductase from Acidithiobacillus ferrooxidans (2009), Acta Crystallogr. Sect. F, F65, 839-842.
[Schuetz 1998] Schuetz, M.; Klughammer, C.; Griesbeck, C.; Quentmeier, A.; Friedrich, C.G.; Hauska, G. Sulfide-quinone reductase activity in membranes of the chemotrophic bacterium Paracoccus denitrificans GB17 (1998), Arch. Microbiol., 170, 353-360.
[Reinartz 1998] Reinartz, M.; Tschape, J.; Bruser, T.; Truper, H.G.; Dahl, C. Sulfide oxidation in the phototrophic sulfur bacterium Chromatium vinosum (1998), Arch. Microbiol., 170, 59-68.
[Nuebel 2000] Nuebel, T.; Klughammer, C.; Huber, R.; Hauska, G.; Schuetz, M. Sulfide:quinone oxidoreductase in membranes of the hyperthermophilic bacterium Aquifex aeolicus (VF5) (2000), Arch. Microbiol., 173, 233-244.
[Griesbeck 2002] Griesbeck, C.; Schuetz, M.; Schoedl, T.; Bathe, S.; Nausch, L.; Mederer, N.; Vielreicher, M.; Hauska, G. Mechanism of sulfide-quinone reductase investigated using site-directed mutagenesis and sulfur analysis (2002), Biochemistry, 41, 11552-11565.
[Brito 2009] Brito, J.A.; Sousa, F.L.; Stelter, M.; Bandeiras, T.M.; Vonrhein, C.; Teixeira, M.; Pereira, M.M.; Archer, M. Structural and functional insights into sulfide:quinone oxidoreductase (2009), Biochemistry, 48, 5613-5622.
[Marcia 2010a] Marcia, M.; Langer, J.D.; Parcej, D.; Vogel, V.; Peng, G.; Michel, H. Characterizing a monotopic membrane enzyme. Biochemical, enzymatic and crystallization studies on Aquifex aeolicus sulfide:quinone oxidoreductase (2010), Biochim. Biophys. Acta, 1798, 2114-2123.
[Wakai 2007] Wakai, S.; Tsujita, M.; Kikumoto, M.; Manchur, M.A.; Kanao, T.; Kamimura, K. Purification and characterization of sulfide:quinone oxidoreductase from an acidophilic iron-oxidizing bacterium, Acidithiobacillus ferrooxidans (2007), Biosci. Biotechnol. Biochem., 71, 2735-2742.
[Theissen 2008] Theissen, U.; Martin, W. Sulfide:quinone oxidoreductase (SOR) from the lugworm Arenicola marina shows cyanide- and thioredoxin-dependent activity (2008), FEBS J., 275, 1131-1139.
[Shahak 1992] Shahak, Y.; Arieli, B.; Padan, E.; Hauska, G. Sulfide quinone reductase (SQR) activity in Chlorobium (1992), FEBS Lett., 299, 127-130.
[Schuetz 1999] Schuetz, M.; Maldener, I.; Griesbeck, C.; Hauska, G. Sulfide-quinone reductase from Rhodobacter capsulatus: requirement for growth, periplasmic localization, and extension of gene sequence analysis (1999), J. Bacteriol., 181, 6516-6523.
[Bronstein 2000] Bronstein, M.; Schuetz, M.; Hauska, G.; Padan, E.; Shahak, Y. Cyanobacterial sulfide-quinone reductase: cloning and heterologous expression (2000), J. Bacteriol., 182, 3336-3344.
[Arieli 1994] Arieli, B.; Shahak, Y.; Taglicht, D.; Hauska, G.; Padan, E. Purification and characterization of sulfide-quinone reductase, a novel enzyme driving anoxygenic photosynthesis in Oscillatoria limnetica (1994), J. Biol. Chem., 269, 5705-5711.
[Schuetz 1997] Schuetz, M.; Shahak, Y.; Padan, E.; Hauska, G. Sulfide-quinone reductase from Rhodobacter capsulatus. Purification, cloning, and expression (1997), J. Biol. Chem., 272, 9890-9894.
[Cherney 2010] Cherney, M.M.; Zhang, Y.; Solomonson, M.; Weiner, J.H.; James, M.N. Crystal structure of sulfide:quinone oxidoreductase from Acidithiobacillus ferrooxidans: insights into sulfidotrophic respiration and detoxification (2010), J. Mol. Biol., 398, 292-305.
[Theissen 2003] Theissen, U.; Hoffmeister, M.; Grieshaber, M.; Martin, W. Single eubacterial origin of eukaryotic sulfide:quinone oxidoreductase, a mitochondrial enzyme conserved from the early evolution of eukaryotes during anoxic and sulfidic times (2003), Mol. Biol. Evol., 20, 1564-1574.
[Marcia 2009] Marcia, M.; Ermler, U.; Peng, G.; Michel, H. The structure of Aquifex aeolicus sulfide:quinone oxidoreductase, a basis to understand sulfide detoxification and respiration (2009), Proc. Natl. Acad. Sci. USA, 106, 9625-9630.
[Marcia 2010b] Marcia, M.; Ermler, U.; Peng, G.; Michel, H. A new structure-based classification of sulfide:quinone oxidoreductases (2010), Proteins, 78, 1073-1083.
[Linden 2012] Linden, D.; Furne, J.; Stoltz, G.; Abdel-Rehim, M.; Levitt, M.; Szurszewski, J. Sulphide quinone reductase contributes to hydrogen sulphide metabolism in murine peripheral tissues but not in the CNS (2012), Br. J. Pharmacol., 165, 2178-2190.
[Cherney 2012] Cherney, M.; Zhang, Y.; James, M.; Weiner, J. Structure-activity characterization of sulfide:quinone oxidoreductase variants (2012), J. Struct. Biol., 178, 319-328.
[Ma 2012] Ma, Y.; Zhang, Z.; Shao, M.; Kang, K.; Shi, X.; Dong, Y.; Li, J. Response of sulfide: quinone oxidoreductase to sulfide exposure in the echiuran worm Urechis unicinctus (2012), Mar. Biotechnol., 14, 245-251.
[Ackermann 2011] Ackermann, M.; Kubitza, M.; Maier, K.; Brawanski, A.; Hauska, G.; Pina, A.L. The vertebrate homolog of sulfide-quinone reductase is expressed in mitochondria of neuronal tissues (2011), Neuroscience, 199, 1-12.
[Lencina 2013] Lencina, A.M.; Ding, Z.; Schurig-Briccio, L.A.; Gennis, R.B. Characterization of the type III sulfide:quinone oxidoreductase from Caldivirga maquilingensis and its membrane binding (2013), Biochim. Biophys. Acta, 1827, 266-275.
[Zhang 2014] Zhang, Y.; Weiner, J. Characterization of the kinetics and electron paramagnetic resonance spectroscopic properties of Acidithiobacillus ferrooxidans sulfide quinone oxidoreductase (SQR) (2014), Arch. Biochem. Biophys., 564, 110-119 .
[Ackermann 2014] Ackermann, M.; Kubitza, M.; Hauska, G.; Pina, A.L. The vertebrate homologue of sulfide-quinone reductase in mammalian mitochondria (2014), Cell Tissue Res., 358, 779-792 .
[Xin 2016] Xin, Y.; Liu, H.; Cui, F.; Liu, H.; Xun, L. Recombinant Escherichia coli with sulfide quinone oxidoreductase and persulfide dioxygenase rapidly oxidises sulfide to sulfite and thiosulfate via a new pathway (2016), Environ. Microbiol., 18, 5123-5136 .
[Harb 2015] Harb, F.; Prunetti, L.; Giudici-Orticoni, M.T.; Guiral, M.; Tinland, B. Insertion and self-diffusion of a monotopic protein, the Aquifex aeolicus sulfide quinone reductase, in supported lipid bilayers (2015), Eur. Phys. J. E Soft Matter, 38, 110 .
[Shuman 2016] Shuman, K.; Hanson, T. A sulfide quinone oxidoreductase from Chlorobaculum tepidum displays unusual kinetic properties (2016), FEMS Microbiol. Lett., 363, 1-8 .
[Landry 2017] Landry, A.; Ballou, D.; Banerjee, R. H2S oxidation by nanodisc-embedded human sulfide quinone oxidoreductase (2017), J. Biol. Chem., 292, 11641-11649 .
[Jackson 2015] Jackson, M.R.; Melideo, S.L.; Jorns, M.S. Role of human sulfide quinone oxidoreductase in H2S metabolism (2015), Methods Enzymol., 554, 255-270 .
[Gao 2017] Gao, R.; Liu, H.; Xun, L. Cytoplasmic localization of sulfide quinone oxidoreductase and persulfide dioxygenase of Cupriavidus pinatubonensis JMP134 (2017), Appl. Environ. Microbiol., 83, e01820-17 .
[Mahesh 2020] Mahesh, M.; Swarnalatha, S.; Gnanamani, A.; Sekaran, G. Preparation and characterization of sulfide quinone oxidoreductase immobilized carbon matrix for the treatment of sulphide rich post-tanning wastewater (2020), Biocatal. Agricult. Biotechnol., 23, 101457 .
[Mannacharaju 2020] Mannacharaju, M.; Chittybabu, S.; Sheikh John, S.; Somasundaram, S.; Ganesan, S. Bio catalytic oxidation of sulphide laden wastewater from leather industry using sulfide Quinone oxidoreductase immobilized bio reactor (2020), Biocatal. Biotransform., 38, 123-137 .
[Lencina 2020] Lencina, A.M.; Gennis, R.B.; Schurig-Briccio, L.A. The oligomeric state of the Caldivirga maquilingensis type III sulfide quinone oxidoreductase is required for membrane binding (2020), Biochim. Biophys. Acta, 1861, 148132 .
[Duzs 2021] Duzs, A.; Miklovics, N.; Paragi, G.; Rakhely, G.; Toth, A. Insights into the catalytic mechanism of type VI sulfide quinone oxidoreductases (2021), Biochim. Biophys. Acta, 1862, 148337 .
[Liu 2020] Liu, D.; Zhang, J.; Lue, C.; Xia, Y.; Liu, H.; Jiao, N.; Xun, L.; Liu, J. Synechococcus sp. strain PCC 7002 uses sulfide quinone oxidoreductase to detoxify exogenous sulfide and to convert endogenous sulfide to cellular sulfane sulfur (2020), mBio, 11, e03420-19 .
[Chen 2017] Chen, X.; Meng, Z.; Luo, Y.; Rong, X.; Li, S. Structure and activity of sulfide quinone oxidoreductase and its mutants from Thiobacillus denitrificans ATCC 25259 (2017), Mod. Food Sci. Technol., 33, 46-55 .
[Zhang 2021] Zhang, X.; Xin, Y.; Chen, Z.; Xia, Y.; Xun, L.; Liu, H. Sulfide-quinone oxidoreductase is required for cysteine synthesis and indispensable to mitochondrial health (2021), Redox Biol., 47, 102169 .